Protein: HSPB6 (heat shock protein family B (small) member 6)
Species: Homo sapiens
Database: PhosphoSitePlus regulatory sites
Protein type: Chaperone; Heat shock protein
UniProt: O14558

Modified sites with a known effect (1):
- S16 phosphorylation: PSWLRRAsAPLPGLS | domain Crystallin | function: molecular association, regulation; intracellular localization; protein conformation | process: apoptosis, inhibited; cell motility, inhibited; cytoskeletal reorganization | protein binding: 14-3-3 zeta (induced); 14-3-3 gamma (induced) | note: binds to 14-3-3 and hence inhibits 14-3-3 binding to CFL2 | PMID 15829720; 17084643; 18790732; 22731613; 22794279; 25446653; 27046040; 33339131
